MNXR122775: RXN-9359.c

Reaction: diphosphate + CO2 + 2-demethylmenaquinol-11 = all-trans-undecaprenyl diphosphate + H(+) + 1,4-dihydroxy-2-naphthoate
Mass and charge balanced.
Compounds:
- diphosphate (MNXM11; chebi:33019), HO7P2, charge -3, SMILES [H]OP(=O)([O-])OP(=O)([O-])[O-]
- CO2 (MNXM13; chebi:16526), CO2, charge 0, SMILES O=C=O
- 2-demethylmenaquinol-11 (MNXM8524; chebi:84548), C65H96O2, charge 0, SMILES CC(C)=CCC/C(C)=C/CC/C(C)=C/CC/C(C)=C/CC/C(C)=C/CC/C(C)=C/CC/C(C)=C/CC/C(C)=C/CC/C(C)=C/CC/C(C)=C/CC/C(C)=C/CC1=CC(O)=C2C=CC=CC2=C1O
- all-trans-undecaprenyl diphosphate (MNXM1364681; chebi:57995), C55H89O7P2, charge -3, SMILES CC(C)=CCC/C(C)=C/CC/C(C)=C/CC/C(C)=C/CC/C(C)=C/CC/C(C)=C/CC/C(C)=C/CC/C(C)=C/CC/C(C)=C/CC/C(C)=C/CC/C(C)=C/COP(=O)([O-])OP(=O)([O-])[O-]
- H(+) (MNXM1; mnx:PROTON), H, charge 1, SMILES [H+]
- 1,4-dihydroxy-2-naphthoate (MNXM552; chebi:11173), C11H7O4, charge -1, SMILES O=C([O-])C1=C(O)C2=C(C=CC=C2)C(O)=C1
EC numbers: 2.5.1.74 (1,4-dihydroxy-2-naphthoate polyprenyltransferase)

The same reaction in each source database:
- MetaCyc RXN-9359: all-trans-undecaprenyl diphosphate + 1,4-dihydroxy-2-naphthoate + H+ => demethylmenaquinol-11 + diphosphate + CO2
- Rhea 44812: all-trans-undecaprenyl diphosphate + 1,4-dihydroxy-2-naphthoate + H(+) = 2-demethylmenaquinol-11 + CO2 + diphosphate
- ModelSEED rxn21347 (RXN-9359.c): 1-4-Dihydroxy-2-naphthoate + all-trans-undecaprenyl diphosphate = CO2 + PPi + DMKH2-11
